MNXR184862: reaction in the MetaNetX namespace

Reaction: Starch (MNXM725912) + H2O (WATER) = a long-linear alpha-D-glucan (MNXM7496)
Not balanced or not checked.
Compounds:
- Starch (MNXM725912; seedM:cpd28193)
- H2O (WATER; mnx:WATER), H2O, charge 0, SMILES [H]O[H]
- a long-linear alpha-D-glucan (MNXM7496; metacycM:Long-linear-glucans)

The same reaction in each source database:
- ModelSEED rxn42915: H2O + Starch = Long-linear-glucans
